Organism: Burkholderia thailandensis (strain ATCC 700388 / DSM 13276 / CCUG 48851 / CIP 106301 / E264)

Sub-pathway: (R)-pantoate from 3-methyl-2-oxobutanoate
Step 1 of 2: 3-methyl-2-oxobutanoate hydroxymethyltransferase, gene panB (BTH_I1311), UniProt Q2SYZ1, EC 2.1.2.11
  (6R)-5,10-methylene-5,6,7,8-tetrahydrofolate + 3-methyl-2-oxobutanoate + H2O = 2-dehydropantoate + (6S)-5,6,7,8-tetrahydrofolate [RHEA:11824]
  Cofactors: Mg(2+)
  Location: Cytoplasm
  Evidence for the pathway: by sequence model

Sub-pathway: beta-alanine from L-aspartate
Step 1 of 1: Aspartate 1-decarboxylase, gene panD (BTH_I0847), UniProt Q2T096, EC 4.1.1.11
  L-aspartate + H(+) = beta-alanine + CO2 [RHEA:19497]
  Cofactors: pyruvate
  Location: Cytoplasm
  Evidence for the pathway: by sequence model

Sub-pathway: (R)-pantothenate from (R)-pantoate and beta-alanine
Step 1 of 1: Pantothenate synthetase, gene panC (BTH_I0848), UniProt Q2T095, EC 6.3.2.1
  (R)-pantoate + beta-alanine + ATP = (R)-pantothenate + AMP + diphosphate + H(+) [RHEA:10912]
  Location: Cytoplasm
  Function: Catalyzes the condensation of pantoate with beta-alanine in an ATP-dependent reaction via a pantoyl-adenylate intermediate.
  Evidence for the pathway: by sequence model

Pathway: (R)-pantothenate biosynthesis (cofactor biosynthesis) in Burkholderia thailandensis (strain ATCC 700388 / DSM 13276 / CCUG 48851 / CIP 106301 / E264).
